A glycan

## Properties
- Mass: 365.3 (Ser/Thr)
- Composition: (Gal)1 (GlcNAc)1 (Ser/Thr)1

The glycan described above: (Gal)1 (GlcNAc)1 (Ser/Thr)1
KEGG glycan G11050

## Cross-references
- CCSD
- :
- 35292
- 35766
- 36240
- 36558
- GlyTouCan:
- G04616ST
- JCGGDB:
- JCGG-STR001520
